Organism: Rattus norvegicus
Source: miRTarBase
Content: experimentally tested microRNA to target interactions; genes are those of the organism named

Repressed targets with strong evidence (3):
- Becn1 (beclin 1): Luciferase reporter assay, qRT-PCR, Western blot; PMID 23660952
- Psen2 (presenilin 2): Luciferase reporter assay, Western blot (site AUAAAAAAGUGUUGUGUUUACU, ATAAAAAAGTGTTGTGATAAGT); PMID 27804997
- Tp53 (tumor protein p53): Western blot, Luciferase reporter assay (site AUAUAUCAAUUUCUUAUUUUACA, AUAUAUCAAUUUCUUAUUUACAC); PMID 20062521

microRNA: rno-miR-30a-5p
